Curated chemical-gene interactions, Comparative Toxicogenomics Database
Organism: Mus musculus

The compound results in increased expression of protein:
- Cacna2d1, Casq1 (PMID 22687611)
- Prdx5 (PMID 22484629)

Interactions in context:
- the compound inhibits the reaction [Doxorubicin results in increased expression of ACADL protein] (PMID 21251210)
- the compound inhibits the reaction [Doxorubicin results in increased expression of ACTC1 protein] (PMID 21251210)
- the compound inhibits the reaction [Doxorubicin results in decreased expression of AFP protein] (PMID 21251210)
- the compound inhibits the reaction [Doxorubicin results in increased expression of ATP5F1B protein] (PMID 21251210)
- the compound inhibits the reaction [Doxorubicin results in increased expression of ATP5PD protein] (PMID 21251210)
- the compound inhibits the reaction [Doxorubicin results in increased expression of COX4I1 protein] (PMID 21251210)
- the compound inhibits the reaction [Doxorubicin results in increased expression of CRYAB protein] (PMID 21251210)
- the compound inhibits the reaction [Doxorubicin results in increased expression of FABP3 protein] (PMID 21251210)
- the compound inhibits the reaction [Doxorubicin results in decreased expression of FTH1 protein] (PMID 21251210)
- the compound inhibits the reaction [Doxorubicin results in increased expression of GOT1 protein] (PMID 21251210)
- [Quercetin co-treated with the compound] results in increased activity of GSR protein (PMID 24860958)
- the compound inhibits the reaction [Doxorubicin results in increased expression of IDH3A protein] (PMID 21251210)
- the compound inhibits the reaction [Doxorubicin results in increased expression of MB protein] (PMID 21251210)
- the compound inhibits the reaction [Doxorubicin results in decreased expression of MYH6 protein] (PMID 21251210)
- [the compound co-treated with Doxorubicin] results in decreased expression of MYL2 protein (PMID 21251210)
- the compound inhibits the reaction [Doxorubicin results in increased expression of MYL2 protein] (PMID 21251210)
- the compound inhibits the reaction [Doxorubicin results in increased expression of MYL3 protein] (PMID 21251210)
- the compound inhibits the reaction [Doxorubicin results in increased expression of MYOZ2 protein] (PMID 21251210)
- the compound inhibits the reaction [NOS3 gene mutant form results in increased abundance of Triglycerides] (PMID 20876122)
- the compound inhibits the reaction [Doxorubicin results in increased expression of PKM protein] (PMID 21251210)
- the compound inhibits the reaction [Doxorubicin results in increased expression of PRDX3 protein] (PMID 21251210)
- the compound inhibits the reaction [Doxorubicin results in decreased expression of PRDX5 protein] (PMID 21251210)
- the compound inhibits the reaction [Doxorubicin results in decreased expression of PYGB protein] (PMID 21251210)
- the compound inhibits the reaction [Doxorubicin results in increased expression of PYGM protein] (PMID 21251210)
- the compound inhibits the reaction [Doxorubicin affects the expression of SERPINA1C protein] (PMID 21251210)
- the compound inhibits the reaction [Doxorubicin results in increased expression of SOD2 protein] (PMID 21251210)
- the compound inhibits the reaction [Doxorubicin results in increased expression of SRL protein] (PMID 21251210)
- the compound inhibits the reaction [Doxorubicin results in decreased expression of SUCLG2 protein] (PMID 21251210)
- the compound inhibits the reaction [Doxorubicin results in increased expression of UQCRC1 protein] (PMID 21251210)
- XDH protein results in increased metabolism of the compound (PMID 20142047)
- the compound inhibits the reaction [Doxorubicin results in decreased expression of YWHAZ protein] (PMID 21251210)

Effects on cell and tissue processes:
- the compound results in increased fast-twitch skeletal muscle fiber contraction, in Muscle, Skeletal (PMID 22687611)
- the compound inhibits the reaction [NOS3 gene mutant form affects glucose homeostasis], in Blood (PMID 20876122)
- [Quercetin co-treated with the compound] results in increased glutathione peroxidase activity, in Fibroblasts, Cells, Cultured (PMID 24860958)
- the compound inhibits the reaction [Doxorubicin results in increased hydrogen peroxide biosynthetic process], in Mitochondria (PMID 22484629)
- [Quercetin co-treated with the compound] results in increased nitric oxide biosynthetic process, in Fibroblasts, Cells, Cultured (PMID 24860958)
- the compound results in increased nitric oxide biosynthetic process, in Fibroblasts, Cells, Cultured (PMID 24860958)
- [Quercetin co-treated with the compound] results in increased nitric-oxide synthase activity, in Fibroblasts, Cells, Cultured (PMID 24860958)
- the compound results in increased nitric-oxide synthase activity, in Fibroblasts, Cells, Cultured (PMID 24860958)
- the compound inhibits the reaction [Doxorubicin results in increased positive regulation of apoptotic process], in Myocytes, Cardiac (PMID 22484629)
- [Quercetin co-treated with the compound] results in increased superoxide dismutase activity, in Fibroblasts, Cells, Cultured (PMID 24860958)

Compound: sodium nitrate (MeSH C031618)
